MNXR186230: reaction in the MetaNetX namespace

Reaction: 2 DNA-containing-a-Apyrimidinic-Sites (MNXM728959) + 4a,4b-dimethylhexahydro-1,3,6,8-tetraazabiphenylene-2,4,5,7-tetrone (MNXM818660) = a cyclobutane dimer of non-adjacent thymidines in DNA (MNXM743873) + 2 H2O (WATER)
Mass and charge balanced.

The same reaction in each source database:
- ModelSEED rxn45310: 2 H2O + DNA-thymidine-dimer = 2 DNA-containing-a-Apyrimidinic-Sites + 4a,4b-dimethylhexahydro-1,3,6,8-tetraazabiphenylene-2,4,5,7-tetrone
